Data on one enzyme class from the literature (BRENDA) (part 1 of 7)
Reaction: ATP + H2O + Ca2+[side 1] = ADP + phosphate + Ca2+[side 2]

Carafoli, E.; Zurini, M. The Ca2+-pumping ATPase of plasma membranes. Purification, reconstitution and properties (1982), Biochim. Biophys. Acta, 683, 279-301.
Organisms: Homo sapiens
Substrates and products: ATP + H2O + Ca2+/out -> ADP + phosphate + Ca2+/in; UTP + H2O + Ca2+/in -> UDP + phosphate + Ca2+/out
Activators (+): Calmodulin (shifts the Ca2+-ATPase to the high-affinity form); activation by controlled proteolysis; phosphatidylserine (can replace calmodulin in shifting the enzyme to the high-affinity form)
Inhibitors (-): 4,4'-diisothiocyano-2,2'-stilbenedisulfonic acid; N-4-(azido-2-nitrophenyl)-2-aminoethylsulfonate; vanadate
KM: 0.000013 mM for Ca2+ (enzyme from liver); 0.000021 mM for ATP (enzyme from liver); 0.000037 mM for UTP (enzyme from liver); 0.0005 mM for Ca2+ (phosphatidylserine environment with or without calmodulin, enzyme from erythrocytes); 0.02 mM for Ca2+ (phosphatidylcholine environment with or without calmodulin, enzyme from erythrocytes)
Localisation: membrane; plasma membrane; sarcoplasmic reticulum
Source tissue: erythrocyte; liver
Post-translational modification: no glycoprotein; side-chain modification (contains about 7 mol phosphate per mol of protein)
Subunits: x * 138000, enzyme may exist in both the monomeric and dimeric enzyme form, SDS-PAGE
Molecular weight: 138000 Da (x * 138000, enzyme may exist in both the monomeric and dimeric enzyme form, SDS-PAGE)

Hasselbach, W. Calcium-activated ATPase of the sarcoplasmic reticulum membranes (1981), New Compr. Biochem., 2, 183-208.
Organisms: Oryctolagus cuniculus
Reaction and mechanism: ATP + H2O + Ca2+[side 1] = ADP + phosphate + Ca2+[side 2] (mechanism)
Substrates and products: 2,4-dinitrophenyl phosphate + H2O + Ca2+/in -> ?; acyl-carrier protein + H2O + Ca2+/in -> ?; ATP + H2O + Ca2+/out -> ADP + phosphate + Ca2+/in; ATP + H2O + Sr2+/in -> ADP + phosphate + Sr2+/out; GTP + H2O + Ca2+/in -> GDP + phosphate + Ca2+/out; p-nitrophenyl phosphate + H2O + Ca2+/in -> ?; UTP + H2O + Ca2+/in -> UDP + phosphate + Ca2+/out
Metals and ions: Mg2+ (required)
Localisation: sarcoplasmic reticulum
Source tissue: skeletal muscle

Goldin, S.M.; King, S.C. Transport-specific fractionation for purification of ATP-dependent Ca2+ pumps (1989), Methods Enzymol., 172, 34-49.
Organisms: Bos taurus, Rattus norvegicus
Substrates and products: ATP + H2O + Ca2+/out -> ADP + phosphate + Ca2+/in [Rattus norvegicus, Bos taurus]
Source tissue: brain (synaptosomes) [Rattus norvegicus, Bos taurus]
Purification: transport-specific fractionation for purification [Rattus norvegicus, Bos taurus]

Hauser, K.; Pavlovic, N.; Kissmehl, R.; Plattner, H. Molecular characterization of a sarco(endo)plasmic reticulum Ca2+-ATPase gene from Paramecium tetraurelia and localization of its gene product to sub-plasmalemmal calcium stores (1998), Biochem. J., 334, 31-38.
Organisms: Paramecium tetraurelia, Paramecium tetraurelia 7S
Natural substrates and products: ATP + H2O + Ca2+/out -> ? (responsible for Ca2+ uptake into the alveolar sac) [Paramecium tetraurelia, Paramecium tetraurelia 7S]
Substrates and products: ATP + H2O + Ca2+/out -> ADP + phosphate + Ca2+/in [Paramecium tetraurelia, Paramecium tetraurelia 7S]
Source tissue: alveolar sac (exclusively located in) [Paramecium tetraurelia]
Subunits: x * 106000, SDS-PAGE [Paramecium tetraurelia]; x * 114700, calculation from nucleotide sequence, SDS-PAGE [Paramecium tetraurelia]
Molecular weight: 106000 Da (x * 106000, SDS-PAGE) [Paramecium tetraurelia]; 114700 Da (x * 114700, calculation from nucleotide sequence, SDS-PAGE) [Paramecium tetraurelia]
Cloning: isolation of gene from the cDNA library [Paramecium tetraurelia]

Hasselbach, W. The reversibility of the sarcoplasmic calcium pump (1978), Biochim. Biophys. Acta, 515, 23-53.
Organisms: Oryctolagus cuniculus
Substrates and products: ADP + phosphate + Ca2+/in <=> ATP + H2O + Ca2+/out; ATP + H2O + Ca2+/out -> ADP + phosphate + Ca2+/in; ATP + H2O + Ca2+/out <=> ADP + phosphate + Ca2+/in
Metals and ions: Ca2+ (activates at 0.001 mM)
Inhibitors (-): Ca2+ (above 0.1 mM, Ca2+-dependent ATPase)
Localisation: membrane (integral membrane protein)
Source tissue: skeletal muscle

Kuwayama, H. The membrane potential modulates the ADP-dependent Ca2+ pump or cardiac sarcolemma (1988), Biochim. Biophys. Acta, 940, 295-299.
Organisms: Canis lupus familiaris
Substrates and products: ATP + H2O + Ca2+/out -> ADP + phosphate + Ca2+/in
Activators (+): valinomycin (the rate of Ca2+ uptake is stimulated by a inside-negative potential induced in the presence of valinomycin)
Localisation: sarcolemma (sarcolemmal vesicles)
Source tissue: heart

Enyedi, A.; Minami, J.; Caride, A.J.; Penniston, J.T. Characteristics of the Ca2+ pump and Ca2+-ATPase in the plasma membrane of rat myometrium (1988), Biochem. J., 252, 215-220.
Organisms: Rattus norvegicus
Substrates and products: ATP + H2O + Ca2+/out -> ADP + phosphate + Ca2+/in
Metals and ions: Mg2+ (required)
Activators (+): Calmodulin (slight stimulation)
Inhibitors (-): vanadate
Localisation: membrane; plasma membrane
Source tissue: myometrium

Rossi, J.P.F.C.; Garrahan, P.J.; Rega, A.F. Differential effects of compound 48/80 on the ATPase and phosphatase activities of the Ca2+ pump of red cells (1987), Biochim. Biophys. Acta, 902, 101-108.
Organisms: Homo sapiens
Substrates and products: ATP + H2O + Ca2+/out -> ADP + phosphate + Ca2+/in
Inhibitors (-): calmodulin antagonist compound 48/80 (inhibits phosphatase activity)
Source tissue: erythrocyte

Caroni P.; Carafoli, E. The Ca2+-pumping ATPase of heart sarcolemma. Characterization, calmodulin dependence, and partial purification (1981), J. Biol. Chem., 256, 3263-3270.
Organisms: Canis lupus familiaris
Substrates and products: ATP + H2O + Ca2+/out -> ADP + phosphate + Ca2+/in
Activators (+): Calmodulin (calmodulin depletion results in the transition of the Ca2+-pumping ATPase to a low Ca2+-affinity form)
Inhibitors (-): La3+; vanadate (orthovanadate)
KM: 0.0003 mM for Ca2+; 0.03 mM for ATP
Localisation: sarcolemma
Source tissue: heart
Subunits: x * 150000, SDS-PAGE
Molecular weight: 150000 Da (x * 150000, SDS-PAGE)
pH optimum: 7.3
Purification: partial

Vicenzi, F.F.; Ashleman, B.T. Calmodulin stimulated calcium pump ATPase: inhibition by zinc and vanadate (1980), Calcium-binding Proteins, Structure and Function (Siegel, F. L. , Carafoli, E. , Kretsinger, R. H. , MacLennan, D. H. , Wasserman, R. H. , eds. ), , 173-179.
Organisms: Homo sapiens
Substrates and products: ATP + H2O + Ca2+/out -> ADP + phosphate + Ca2+/in
Activators (+): Calmodulin (stimulates)
Inhibitors (-): vanadate; Zn2+
Source tissue: erythrocyte

Nakamura, J. Two types of proton-modulated calcium binding in the sarcoplasmic reticulum Ca2+-ATPase. II. Characterization of their calcium bindings (1994), J. Biol. Chem., 269, 30822-30827.
Organisms: Oryctolagus cuniculus
Substrates and products: ATP + H2O + Ca2+/out -> ADP + phosphate + Ca2+/in (existence of two different conformations of chemically equivalent Ca2+-ATPase: E1, the high affinity state for Ca2+ and E2, the low affinity state for Ca2+)
Source tissue: skeletal muscle
pH range: different types of proton participation in E1 to E2 transition and in calcium binding

Levitsky, D.O.; Aliev, M.K.; Kuzmin, A.V.; Levchenko, T.S.; Smirnov, V.N.; Chazov, E.I. Isolation of calcium pump system and purification of calcium ion-dependent ATPase from heart muscle (1976), Biochim. Biophys. Acta, 443, 468-484.
Organisms: Canis lupus familiaris, Pigeon
Substrates and products: ATP + H2O + Ca2+/out -> ADP + phosphate + Ca2+/in [Pigeon, Canis lupus familiaris]
Inhibitors (-): PCMB [Pigeon]
Localisation: sarcoplasmic reticulum [Pigeon, Canis lupus familiaris]
Source tissue: heart [Pigeon, Canis lupus familiaris]
pH optimum: 7.2-7.4 [Pigeon]
Temperature optimum: 50 °C [Pigeon]
Temperature range: 30-55 °C (30°C: about 20% of maximal activity, 55°C: about 55% of maximal activity, 60°C: about 5% of maximal activity) [Pigeon]

Pavoine, C.; Lotersztajn, S.; Mallat, A.; Pecker, F. The high affinity (Ca2+-Mg2+)-ATPase in liver plasma membranes is a Ca2+ pump. Reconstitution of the purified enzyme into phospholipid vesicles (1987), J. Biol. Chem., 262, 5113-5117.
Organisms: Rattus norvegicus
Natural substrates and products: ATP + H2O + Ca2+/out -> ? (high affinity (Ca2+-Mg2+)-ATPase is responsible for Ca2+ transport)
Substrates and products: ATP + H2O + Ca2+/out -> ADP + phosphate + Ca2+/in
Activators (+): A-23187
KM: 0.016 mM for ATP
Localisation: membrane; plasma membrane
Source tissue: liver

Osses, L.; Condrescu, M.; DiPolo, R. ATP-dependent calcium pump and Na+-Ca2+ exchange in plasma membrane vesicles from squid optic nerve (1986), Biochim. Biophys. Acta, 860, 583-591.
Organisms: Sepioteuthis sepioidea
Substrates and products: ATP + H2O + Ca2+/out -> ADP + phosphate + Ca2+/in
Metals and ions: Mg2+ (plasma membrane vesicles from the optic nerve accumulate Ca2+ in the presence of Mg2+); Na+ (when an outwardly directed Na+ gradient is imposed on the plasma membrane vesicles from the optic nerve, they accumulate Ca2+ in the absence of Mg2+ and/or ATP. Km for Na+ is 74 mM)
Inhibitors (-): vanadate (orthovanadate)
KM: 0.0002 mM for Ca2+; 0.0075 mM for Ca2+; 0.021 mM for ATP
Localisation: membrane; plasma membrane
Source tissue: optic nerve

DiPolo, R. Ca pump driven by ATP in squid axons (1978), Nature, 274, 390-392.
Organisms: Dorytheutis plei
Substrates and products: ATP + H2O + Ca2+/out -> ADP + phosphate + Ca2+/in
Localisation: axon (giant axon)

Carafoli, E. The Ca2+ pump of the plasma membrane (1992), J. Biol. Chem., 267, 2115-2118.
Organisms: Bos taurus, Homo sapiens, Rattus norvegicus
Reaction and mechanism: ATP + H2O + Ca2+[side 1] = ADP + phosphate + Ca2+[side 2] (formation of a phosphorylated intermediate) [Homo sapiens, Rattus norvegicus, Bos taurus]
Substrates and products: ATP + H2O + Ca2+/out -> ADP + phosphate + Ca2+/in [Homo sapiens, Rattus norvegicus, Bos taurus]
Activators (+): Calmodulin (activates) [Homo sapiens, Rattus norvegicus, Bos taurus]
Inhibitors (-): La3+ [Bos taurus, Homo sapiens, Rattus norvegicus]; vanadate [Bos taurus, Homo sapiens, Rattus norvegicus]
Source tissue: erythrocyte [Homo sapiens]

Fassold, E.; Hasselbach, W. Synthesis of ATP from Ca2+ gradient by sarcoplasmic reticulum Ca2+ transport ATPase (1988), Methods Enzymol., 157, 220-228.
Organisms: Oryctolagus cuniculus
Substrates and products: ATP + H2O + Ca2+/out -> ADP + phosphate + Ca2+/in
Localisation: sarcoplasmic reticulum
Source tissue: skeletal muscle

Dean, W.L. Isolation and reconstitution of Ca2+-pump from human and porcine platelets (1988), Methods Enzymol., 157, 351-360.
Organisms: Homo sapiens, Sus scrofa
Substrates and products: ATP + H2O + Ca2+/out -> ADP + phosphate + Ca2+/in [Homo sapiens, Sus scrofa]
Specific activity: 0.19 µmol/min/mg [Homo sapiens]; 1.5 µmol/min/mg [Homo sapiens]
Localisation: membrane [Homo sapiens, Sus scrofa]
Source tissue: platelet [Homo sapiens, Sus scrofa]

Zarain-Herzberg, A.; MacLennan, D.H.; Pariasamy, M. Characterization of rabbit cardiac sarco(endo)plasmic reticulum Ca2+-ATPase gene (1990), J. Biol. Chem., 265, 4670-4677.
Organisms: Oryctolagus cuniculus
Substrates and products: ATP + H2O + Ca2+/out -> ADP + phosphate + Ca2+/in

Michelangeli, F.; Munkonge, F.M. Methods of reconstitution of the purified sarcoplasmic reticulum (Ca2+-Mg2+)-ATPase using bile salt detergents to form membranes of defined lipid to protein ratios or sealed vesicles (1991), Anal. Biochem., 194, 231-236.
Organisms: Oryctolagus cuniculus
Substrates and products: ATP + H2O + Ca2+/out -> ADP + phosphate + Ca2+/in
Localisation: membrane (methods using bile salt detergents to reconstitute the purified Ca-ATPase into a variety of phospholipid bilayers and compare their ATP hydrolytic and Ca2+ pumping properties in these phospholipid membranes)
Source tissue: skeletal muscle

Ji, Y.; Loukianov, E.; Periasamy, M. Analysis of sarcoplasmic reticulum Ca2+ transport and Ca2+ ATPase enzymatic properties using mouse cardiac tissue homogenates (1999), Anal. Biochem., 269, 236-244.
Organisms: Mus musculus
Substrates and products: ATP + H2O + Ca2+/out -> ADP + phosphate + Ca2+/in
Inhibitors (-): thapsigargin
Localisation: sarcoplasmic reticulum
Source tissue: heart (methods to employ tissue homogenates to study sarcoplasmatic reticulum Ca2+ transport function in individual mouse hearts)

Sorin, A.; Rosas, G.; Rao, R. PMR1, a Ca2+-ATPase in yeast Golgi, has properties distinct from sarco/endoplasmic reticulum and plasma membrane calcium pumps (1997), J. Biol. Chem., 272, 9895-9901.
Organisms: Saccharomyces cerevisiae
Natural substrates and products: ATP + H2O + Ca2+/out -> ? (filling of the Ca2+ pool in the endoplasmic reticulum)
Substrates and products: ATP + H2O + Ca2+/out -> ADP + phosphate + Ca2+/in
Inhibitors (-): cyclopiazonic acid (weak); thapsigargin (no effect up to 0.005 mM); vanadate
Localisation: Golgi vesicle
pH optimum: 6.7
pH range: 5.5-8 (about 35% of maximal activity at pH 5.5 and at pH 8.0)
Cloning: cloning of PMR1, string and inducible heat shock promoter to direct high level expression of PMR1 from a multicopy plasmid

Andriamainty, F.; Filipek, J.; Devinsky, F.; Balgavy, P. Effects of N,N-dimethylalkylamine N-oxides on the activity of purified sarcoplasmic reticulum (Ca-Mg)ATPase (1997), Pharmazie, 52, 240-242.
Organisms: Oryctolagus cuniculus
Substrates and products: ATP + H2O + Ca2+/out -> ADP + phosphate + Ca2+/in
Activators (+): N,N-dimethylalkylamine N-oxide (slight stimulation at low concentrations, inhibition at higher concentrations)
Inhibitors (-): N,N-dimethylalkylamine N-oxide (slight stimulation at low concentrations, inhibition at higher concentrations, maximal inhibition for the homologue with the alkyl chain length n=16)
Localisation: sarcoplasmic reticulum
Source tissue: skeletal muscle

Wright, M.V.; van Houten, J.L. Characterization of a putative Ca2+-transporting Ca2+-ATPase in the pellicles of Paramecium tetraurelia (1990), Biochim. Biophys. Acta, 1029, 241-251.
Organisms: Paramecium tetraurelia
Reaction and mechanism: ATP + H2O + Ca2+[side 1] = ADP + phosphate + Ca2+[side 2] (phosphoenzyme intermediate formation)
Substrates and products: ATP + H2O + Ca2+/out -> ADP + phosphate + Ca2+/in
Metals and ions: Mg2+ (required); Mg2+ (3 mM Mg2+ required for optimal activity)
Activators (+): Calmodulin (no stimulation by bovine calmodulin)
Inhibitors (-): Calmidazolium; Trifluoperazine; vanadate
KM: 0.075 mM for ATP
Localisation: membrane; plasma membrane
pH optimum: 6.9-7
pH range: 6-8 (pH 6.0: 43% of maximal activity, pH 8.0: 20% of maximal activity)

Champeil, P.; Menguy, T.; Soulie, S.; Juul, B.; Gomez de Garcia, A.; Rusconi, F.; Falson, P.; Denoroy, L.; Henao, F.; le Maire, M.; Moeller, J.V. Characterization of a protease-resistant domain of the cytosolic portion of sarcoplasmic reticulum Ca2+-ATPase (1998), J. Biol. Chem., 273, 6619-6631.
Organisms: Oryctolagus cuniculus
Substrates and products: ATP + H2O + Ca2+/out -> ADP + phosphate + Ca2+/in; the ATP-binding cleft is mainly located within the p29/30 domain with the phosphorylation site strategically located at the N-terminal border of this domain
Localisation: sarcoplasmic reticulum
Stability: treatment with a variety of proteases, including elastase, proteinase K, and endoproteinase Asp-N and Hlu-C, results in accumulation of soluble fragments starting close to the ATPase phosphorylation site Asp351 and ending in the Lys605-Arg615 region. These fragments retain the ability to bind nucleoties, although with reduced affinity compared with the intact enzyme

Almeida, J.C.A.; Benchimol, M.; De Souza, W.; Okorokov, L.A. Ca2+ sequestering in the early-branching amitochondriate protozoan Tritrichomonas foetus: an important role of the Golgi complex and its Ca2+-ATPase (2003), Biochim. Biophys. Acta, 1615, 60-68.
Organisms: Tritrichomonas suis
Natural substrates and products: the enzyme is responsible for the Ca2+ sequestering
Inhibitors (-): iononphore A 23187; orthovanadate (50% inhibition at 0.13 mM); thapsigargin (80% inhibition at 0.003 mM)
Localisation: Golgi membrane (the main part of activity of total membrane vesicles results from the enzyme of the Golgi); membrane

Raeymaekers, L.; Wuytack, E.Y.; Willems, I.; Michiels, C.W.; Wuytack, F. Expression of a P-type Ca2+-transport ATPase in Bacillus subtilis during sporulation (2002), Cell Calcium, 32, 93-103.
Organisms: Bacillus subtilis
Reaction and mechanism: ATP + H2O + Ca2+[side 1] = ADP + phosphate + Ca2+[side 2] (the enzyme is a Ca2+-dependent phosphoprotein intermediate)
Inhibitors (-): hydroxylamine (the enzyme is sensitive to treatment with hydroxylamine)
Localisation: membrane (in membranes isolated from sporulating bacteria but not from vegetative cells, the expression of enzyme is dependent on the sporulating time)
Cloning: the enzyme is a product of the yloB gene

Dode, L.; Vilsen, B.; Van Baelen, K.; Wuytack, F.; Clausen, J.D.; Andersen, J.P. Dissection of the functional differences between sarco(endo)plasmic reticulum Ca2+-ATPase (SERCA) 1 and 3 isoforms by steady-state and transient kinetic analyses (2002), J. Biol. Chem., 277, 45579-45591.
Organisms: Homo sapiens, Oryctolagus cuniculus
Natural substrates and products: ATP + H2O + Ca2+/cis -> ADP + phosphate + Ca2+/trans [Homo sapiens, Oryctolagus cuniculus]
Activators (+): Ca2+ [Homo sapiens, Oryctolagus cuniculus]
Inhibitors (-): vanadate [Homo sapiens, Oryctolagus cuniculus]
KM: 0.0004 mM for Ca2+ [Oryctolagus cuniculus]; 0.0013 mM for Ca2+ (isoform3b) [Homo sapiens]; 0.0017 mM for Ca2+ (isoform3a) [Homo sapiens]; 0.0018 mM for Ca2+ (isoform3c) [Homo sapiens]
kcat: 90 s-1 for Ca2+ (isoform 3c in presence of a saturing Ca2+ at pH 7.0, in presence of ionophore) [Homo sapiens]; 95 s-1 for Ca2+ (in presence of 0.1 mM Ca2+ at pH optimum 7.23, in presence of ionophore) [Oryctolagus cuniculus]; 98 s-1 for Ca2+ (isoform 3a in presence of a saturing Ca2+ concentration at pH 7.0, in presence of ionophore) [Homo sapiens]; 100 s-1 for Ca2+ (isoform 3b in presence of a saturing Ca2+ at pH 7.0, in presence of ionophore) [Homo sapiens]; 128 s-1 for Ca2+ (in presence of a saturing Ca2+ at pH 7.0, in presence of ionophore) [Oryctolagus cuniculus]; 132 s-1 for Ca2+ (isoform 3a in presence of 0.1 mM Ca2+ at pH optimum 7.72, in presence of ionophore) [Homo sapiens]; 134 s-1 for Ca2+ (isoform 3c in presence of 0.1 mM Ca2+ at pH optimum 7.78, in presence of ionophore) [Homo sapiens]; 149 s-1 for Ca2+ (isoform 3b in presence of 0.1 mM Ca2+ at pH optimum 7.74, in presence of ionophore) [Homo sapiens]
pH optimum: 7.23 (in presence of Ca2+ ionophore) [Oryctolagus cuniculus]; 7.7-8 (isoform 3c in presence of Ca2+ ionophore) [Homo sapiens]; 7.72 (isoform 3a in presence of Ca2+ ionophore) [Homo sapiens]; 7.74 (isoform 3b in presence of Ca2+ ionophore) [Homo sapiens]
Cloning: isoforms 3a, b and c, transfection in HEK-293 or COS-1 cells using the calcium phosphate precipitation method [Homo sapiens]

Lenoir, G.; Picard, M.; Moller, J.V.; le Maire, M.; Champeil, P.; Falson, P. Involvement of the L6-7 loop in SERCA1a Ca2+-ATPase activation by Ca2+ (or Sr2+) and ATP (2004), J. Biol. Chem., 279, 32125-32133.
Organisms: Oryctolagus cuniculus
Substrates and products: ATP + H2O + Ca2+/cis -> ADP + phosphate + Ca2+/trans; ATP + Sr2+/cis + H2O -> ADP + phosphate + Sr2+/trans
Inhibitors (-): detergent C12E8 (inhibition of mutant D813A/D818A); orthovanadate
KM: 0.0003 mM for Ca2+ (wild-type enzyme in absence of detergent); 0.001-0.002 mM for Ca2+ (mutant D813A/D818A in absence of detergent); 0.015 mM for Sr2+ (mutant D813A/D818A in absence of detergent); 0.035 mM for Sr2+ (wild-type enzyme in absence of detergent)
Localisation: membrane; sarcoplasmic reticulum
Variants: D813A/D818A (the mutant displays a very low activity in presence of detergent, but the same maximal velocity and apparent affinity for Ca2+ as the wild-type enzyme in absence of detergent, the mutation affects pronotation-dependent winding and unwinding events in the nearby M6 transmembrane segment)
Cloning: expression of wild type and mutant D813A/D818A of L6-7 loop of enzyme in yeast
Purification: wild type and mutant D813A/D818A of the L6-7 loop of enzyme

Sato, K.; Yamasaki, K.; Daiho, T.; Miyauchi, Y.; Takahashi, H.; Ishida-Yamamoto, A.; Nakamura, S.; Iizuka, H.; Suzuki, H. Distinct types of abnormality in kinetic properties of three Darier disease-causing sarco(endo)plasmic reticulum Ca2+-ATPase mutants that exhibit normal expression and high Ca2+ transport activity (2004), J. Biol. Chem., 279, 35595-35603.
Organisms: Homo sapiens
Variants: I274V (Darier disease causing, 64% activity in comparison to wild-type enzyme); L321F (Darier disease causing mutant, the mutant has the dramatically reduced sensitivity to the feedback inhibition by the accumulated lumenal Ca2+, the insensitivity to luminal Ca2+ raises this ion to an abnormally elevated level, 100% activity in comparison to wild-type enzyme); M719I (Darier disease causing, 69% activity in comparison to wild-type enzyme)
Cloning: wild-type and mutant enzymes are transfected in COS-1 cells

Tupling, A.R.; Gramolini, A.O.; Duhamel, T.A.; Kondo, H.; Asahi, M.; Tsuchiya, S.C.; Borrelli, M.J.; Lepock, J.R.; Otsu, K.; Hori, M.; MacLennan, D.H.; Green, H.J. HSP70 binds to the fast-twitch skeletal muscle sarco(endo)plasmic reticulum Ca2+-ATPase (SERCA1a) and prevents thermal inactivation (2004), J. Biol. Chem., 279, 52382-52389.
Organisms: Rattus norvegicus
Activators (+): HSP70 (chaperone system can bind to enzyme and, depending on the severity of heat stress, protect the enzyme's function by stabilizing the nucleotide binding domain)
Localisation: sarcoplasmic reticulum
Source tissue: gastrocnemius
Thermal stability: the maximal activity is reduced progressively with increasing temperature and time of incubation
Cloning: transfection in HEK-293 cells

Cronin, S.R.; Rao, R.; Hampton, R.Y. Cod1p/Spf1p is a P-type ATPase involved in ER function and Ca2+ homeostasis (2002), J. Cell Biol., 157, 1017-1028.
Organisms: Saccharomyces cerevisiae
Natural substrates and products: the enzyme plays a significant role in cellular Ca2+ homeostasis
Metals and ions: Mg2+ (greatest activity at 10 mM Mg2+)
Localisation: endoplasmic reticulum

Moreau, R.; Daoud, G.; Masse, A.; Simoneau, L.; Lafond, J. Expression and role of calcium-ATPase pump and sodium-calcium exchanger in differentiated trophoblasts from human term placenta (2003), Mol. Reprod. Dev., 65, 283-288.
Organisms: Homo sapiens
Inhibitors (-): erythrosine B; the Na+/Ca2+ exchanger plays a minimal role in the cell Ca2+-fluxes
Source tissue: cytotrophoblast; placenta

Mahaney, J.E.; Thomas, D.D.; Froehlich, J.P. The time-dependent distribution of phosphorylated intermediates in native sarcoplasmic reticulum Ca2+-ATPase from skeletal muscle is not compatible with a linear kinetic model (2004), Biochemistry, 43, 4400-4416.
Organisms: Oryctolagus cuniculus
Reaction and mechanism: ATP + H2O + Ca2+[side 1] = ADP + phosphate + Ca2+[side 2] reaction and kinetic mechanism, phosphorylated intermediate, detailed overview
Natural substrates and products: ATP + H2O + Ca2+/cis; comment, then products: the enzyme is the Ca2+ pump in sarcoplasmic reticulum membranes, the ATP hydrolysis energy is used for uphill transport and accumulation of Ca2+ ADP + phosphate + Ca2+/trans
Substrates and products: ATP + H2O + Ca2+/cis the enzyme is the Ca2+ pump in sarcoplasmic reticulum membranes, the ATP hydrolysis energy is used for uphill transport and accumulation of Ca2+; products: ADP + phosphate + Ca2+/trans; ATP + H2O + Ca2+/cis assay with labeled ATP substrate; products: ADP + phosphate + Ca2+/trans; the enzyme performs ATP-dependent Ca2+ transport and Ca2+-dependent ATPase activity, the detergent-solubilized enzyme shows monomeric catalytic function as deduced from kinetic modelling, while the native enzyme shows features of oligomeric protein conformational interactions that constrain the subunits to a staggered or out-of-phase mode of action; products: (not stated)
Metals and ions: Mg2+ required
Localisation: membrane; sarcoplasmic reticulum
Source tissue: skeletal muscle fast twitch skeletal muscle
Subunits: More the detergent-solubilized enzyme shows monomeric catalytic function as deduced from kinetic modelling, while the native enzyme shows features of oligomeric protein conformational interactions that constrain the subunits to a staggered or out-of-phase mode of action
Temperature optimum: 2 21 assay at 2°C and at 21°C
Purification: partially, preparation of sarcoplasmic reticulum membrane vesicles
KM (mM): detailed de-/phosphorylation reaction kinetics, kinetic modelling
Organism: New Zealand rabbits
kcat (1/s): additional information
pH Optimum: 7 assay at

Osborn, K.D.; Zaidi, A.; Urbauer, R.J.; Michaelis, M.L.; Johnson, C.K. Single-molecule characterization of the dynamics of calmodulin bound to oxidatively modified plasma-membrane Ca2+-ATPase (2005), Biochemistry, 44, 11074-11081.
Organisms: Homo sapiens
Natural substrates and products: ATP + H2O + Ca2+/cis -> ADP + phosphate + Ca2+/trans
Metals and ions: Ca2+ (required, activates the ATP hydrolysis activity); Mg2+ (required)
Activators (+): Calmodulin (activates, single-molecule characterization of the dynamics of calmodulin bound to oxidatively modified PMCA, overview)
Inhibitors (-): the enzyme has an autoinhibitory domain which is coupled to the ATP binding domain, oxidative modification alters the interaction and inhibits the enzyme, proteolysis pattern of inactive PMCAox by chymotrypsin, overview
Localisation: plasma membrane (the enzyme has 10 transmembrane helices)
Source tissue: blood
Post-translational modification: proteolytic modification (chymotrypsin has a cleavage site in the autoinhibitory domain of the native 138 kDa enzyme resultng in a 125 kDa protein, proteolysis pattern of inactive PMCAox by chymotrypsin)
Molecular weight: 138000 Da
pH optimum: 7.4 (assay at)
Temperature optimum: 37 °C (assay at)
Oxidation stability: oxidative moculation of the enzyme leads to loss of activity due to alterations of the coupling between the ATP binding domain and the autoinhibitory domain, proteolysis pattern of PMCAox by chymotrypsin, overview
Purification: native enzyme from blood by calmodulin affinity chromatography

Enzyme: EC 7.2.2.10: P-type Ca2+ transporter.
Class: Translocases > Catalysing the translocation of inorganic cations > Linked to the hydrolysis of a nucleoside triphosphate
Synonyms: More, LCA, sarcoplasmic reticulum ATPase, sarco(endo)plasmic reticulum Ca2+-ATPase, calcium pump, plasma membrane Ca-ATPase, EC 3.6.1.3, Ca2+-pumping ATPase, phosphatase, adenosine tri, SERCA, Ca2+ ATPase, ATP-dependent Ca2+ pump PMR1, ATPase 2C1, Ca2+-ATPase, isoform 10, Ca2+-ATPase, isoform 11, Ca2+-ATPase, isoform 12, Ca2+-ATPase, isoform 13, Calcium-transporting ATPase sarcoplasmic reticulum type, fast twitch skeletal muscle isoform, Calcium-transporting ATPase sarcoplasmic reticulum type, slow twitch skeletal muscle isoform, ChkSERCA3, endoplasmic reticulum class 1/2 Ca(2+) ATPase, Golgi Ca2+-ATPase, HUSSY-28, P-type calcium ATPase, PMCA1, PMCA2, PMCA3, PMCA4, Secretory pathway Ca2+ transporting ATPase, SERCA1, SERCA2, SERCA3, Vacuolar Ca2+-ATPase, Cod1p, Cod1 protein, SERCA1a, SERCA2b, Ca2+-dependent ATPase, Ca-ATPase, SERCA-1, Ca2+-ATPase, calcium-dependent ATPase, sarcoplasmic-endoplasmic reticulum Ca2+-ATPase, sarcoplasmic reticulum Ca2+-ATPase 1, SERCA 1, Ca2+/Mn2+-ATPase 1, SPCA1, calcium-transporting ATPase type 2C member 1, ATP-dependent Ca(2+) pump PMR1, PMR1-like calcium ATPase, AfPMR1, SPCA2, Ca2+,Mn2+-ATPase, plasma membrane calcium pump, PCMA4b, SR Ca-ATPase, PMR1, CePMR-1, Ca2+/Mn2+ ATPase pump, Ca2+/Mn2+-ATPase 2, adenosinetriphosphatase, Pmr1p, P-type Ca2+/Mn2+-ATPase, calcium and manganese transporting ATPase, P-type Ca2+/Mn2+ ATPase, secretory pathway Ca2+/Mn2+-ATPase, SPCA, sarcoplasmic reticulum Ca(2+)-ATPase, SR Ca2+-ATPase, plasma-membrane Ca2+-ATPase, PMCA, plasma membrane Ca2+ ATPase, Ca(2+)-transporting ATPase, SERCA2a, plasma membrane Ca2+-ATPase, SERCA-like calcium ATPase, ATP-dependent calcium ATPase, ACA, PCA1, P-type ATPase, Ca2+ -ATPase, plasma membrane Ca2+-ATPase 4xb, plasma membrane Ca2+ pump 4xb, sarco/endoplasmic reticulum calcium ATPase, sarcolemmal Ca2+-ATPase, plasmalemmal Ca2+-ATPase, sarcoplasmic reticulum Ca2+-ATPase, ATP-consuming plasma membrane calcium pump, sarco/endoplasmic reticulum Ca2+ ATPase 3, SERCA3f, SERCA3a, SERCA3b, SERCA3c, SERCA3d, plasma membrane Ca2+-pump, sarcoplasmic reticulum Ca2+ ATPase 1, SERCA 3, sarcoendoplasmic reticulum calcium ATPase, sarcoplasmic reticulum calcium ATPase, plasma membrane Ca2+, sarcoplasmic reticulum calcium pump, PMCA4b, sarco-endoplasmic reticulum Ca2+ ATPase, plasma membrane calcium ATPase, PMCA pump, secretory pathway Ca2+-ATPase 1, plasma membrane Ca2+-ATPase isoform ACA8, PM Ca2+-ATPase, ACA8, Ca2+ transport ATPase, sarcoplasmic/endoplasmic reticulum calcium ATPase, endosomal Ca2+/Mn2+ pump, ECA4, sarcoplasmic/endoplasmic reticulum Ca2+-ATPase, SERCA 2, ECA3, ECA2, ECA1, LCA1, Ca2+ ATPase of sarcoplasmic reticulum, Ca2+ transport ATPase of sarco-endoplasmic reticulum, secretory pathway Ca2+-ATPase, sarco(endo)plasmic reticulum calcium ATPase, eCA, autoinhibited Ca2+-ATPase, sarcoplasmic reticulum Ca-ATPase, sarco(endo)plasmic reticulum ATPase, endomembrane Ca2+-ATPase, P2A Ca2+-ATPase, P2B Ca2+-ATPase, P2B Ca2+ pump, P2A Ca2+ pump, P-type Ca2+-ATPase, sarco(endo)plasmic reticulum Ca2+-ATPase 2b, ATP6, sarco/endoplasmic reticulum Ca2+-ATPase, sarcoplasmic reticulum Ca2+ ATPase, ER-type Ca2+-ATPase, auto-inhibited Ca2+-ATPase, secretory pathway Ca-ATPase, Ca2+-ATPase 8, sarcoendoplasmic reticulum Ca2+-ATPase, sarcoendoplasmic reticulum Ca2+-ATPase isoform 1a, Ca2+-ATPase 6, sarcoplasmic reticulum Ca2+-pump ATPase, sarco-endoplasmic reticulum Ca2+-ATPase, plasma membrane Ca2+-ATPase-4, sarco(endo)plasmic reticulum Ca2+ ATPase, plasma membrane Ca2+-ATPase 4, sarcoplasmic reticulum calcium-dependent adenosine triphosphatase, SERCA1b, SERCA pump, ACA2, Ca2+ pumping ATPase, Spf1, Ca2+ pump, PMCA4a, plasma membrane Ca2+-ATPase isoform 4, Ca2+-Mg2+-ATPase, plasma membrane calcium ATPase 2 calcium pump, Ca2+-transporting ATPase, plasma membrane Ca2+-ATPase 1, Ca2+-ATPase pump, sarcoplasmic reticulum Ca2+ ATPase pump, sarcoplasmic/endoplasmic reticulum Ca2+ ATPase, SMA1, Atp2b, plasma membrane Ca2+-ATPase 2, plasmalemmal Ca2+ pump isoform 2, sarcoplasmic reticulum Ca2+ ATPase 2, sarcoplasmic reticulum (Ca2+)-ATPase, sarco/endoplasmic reticulum Ca2+ ATPase, Mn2+-transporting P-type ATPase, AtECA1, plasma membrane ATPase related 1, PfATP6, sarcoendoplasmic reticulum Ca2+ ATPase6, Ca2+/Mn2+ P-type ATPase
Carafoli 1992, Protein: enzyme isoform PMCA 5 [Bos taurus]; enzyme isoforms PMCA 1, PMCA 2, PMCA 4 [Homo sapiens]; enzyme isoform PMCA 1, PMCA 2 and PMCA3 [Rattus norvegicus]
Raeymaekers 2002, Protein: strain PS832, derived from strain 168
Dode 2002, Names used: SERCA1 [Oryctolagus cuniculus]; SERCA3 [Homo sapiens]
Lenoir 2004, Names used: SERCA1a
Sato 2004, Names used: SERCA2b
Tupling 2004, Names used: SERCA1a
Cronin 2002, Names used: Cod1 protein; Cod1p (a V P-type ATPase)
Mahaney 2004, Names used: adenosinetriphosphatase; Ca-ATPase; SERCA1
Osborn 2005, Names used: plasma-membrane Ca2+-ATPase; PMCA